hypothetical protein (PA1575)

Organism: Pseudomonas aeruginosa PAO1
Location: Cytoplasmic
Specific function: nucleic acid binding

Gene Ontology
Function: nucleic acid binding